A human disease entry

[Genes]
- EML4-ALK (translocation) (ALK receptor tyrosine kinase)
- CD74-ROS1,SLC34A2-ROS1 (translocation) (ROS proto-oncogene 1, receptor tyrosine kinase)
- KIF5B-RET (inversion) (ret proto-oncogene)
- RARB (promoter hypermethylation) (retinoic acid receptor beta)
- RASSF1 (promoter hypermethylation) (Ras association domain family member 1)
- NRG1 (fusion) (neuregulin 1)
- KRAS (KRAS proto-oncogene, GTPase)
- EGFR (epidermal growth factor receptor)
- FHIT (fragile histidine triad diadenosine triphosphatase)
- CDKN2A (cyclin dependent kinase inhibitor 2A)
- TP53 (tumor protein p53)
- MET (MET proto-oncogene, receptor tyrosine kinase)
- BRAF (B-Raf proto-oncogene, serine/threonine kinase)
- PIK3CA (phosphatidylinositol-4,5-bisphosphate 3-kinase catalytic subunit alpha)
- IRF1 (interferon regulatory factor 1)
- PPP2R1B (protein phosphatase 2 scaffold subunit Abeta)

[Pathways]
- Calcium signaling pathway (hsa04020)

[Networks]
- this disease (nt06266)
- Chromosome cohesion and segregation (nt06512)
- Calcium signaling (nt06528)
- NRG-ERBB signaling (nt06543)

[Drugs]
- Methotrexate sodium
- Pemetrexed sodium hydrate
- Pemetrexed tromethamine
- Pemetrexed dipotassium heptahydrate
- Gemcitabine hydrochloride
- Vinorelbine tartrate
- Paclitaxel
- Docetaxel
- Docetaxel
- Gefitinib (EGFR mutation positive)
- Erlotinib hydrochloride (EGFR mutation positive)
- Afatinib dimaleate (EGFR mutation positive)
- Osimertinib mesylate (EGFR mutation positive)
- Dacomitinib (EGFR mutation positive)
- Lazertinib mesylate
- Mobocertinib succinate (EGFR exon 20 insertion mutation)
- Dabrafenib mesylate (BRAF mutation positive)
- Crizotinib (ALK or ROS1 positive)
- Ceritinib (ALK positive)
- Alectinib hydrochloride (ALK positive)
- Brigatinib (ALK positive)
- Lorlatinib (ALK positive)
- Trametinib dimethyl sulfoxide (BRAF mutation positive)
- Entrectinib (ROS1 positive)
- Capmatinib hydrochloride (MET exon 14 skipping positive)
- Tepotinib hydrochloride (MET exon 14 skipping)
- Selpercatinib (RET fusion positive)
- Pralsetinib (RET fusion positive)
- Repotrectinib (ROS1 positive)
- Trastuzumab deruxtecan (HER2 mutant)
- Necitumumab
- Nivolumab
- Pembrolizumab (PD-L1 expressed)
- Pembrolizumab and berahyaluronidase alfa (expressing PD-L1)
- Durvalumab
- Atezolizumab
- Cemiplimab
- Bevacizumab
- Ramucirumab
- Amivantamab (EGFR exon 20 insertion)
- Tremelimumab
- Sotorasib (KRAS G12C mutated)
- Adagrasib (KRAS G12C mutated)
- Telisotuzumab vedotin (c-Met protein overexpression)
- Ensartinib hydrochloride (ALK positive)
- Zenocutuzumab (NRG1 fusion positive)
- Taletrectinib adipate (ROS1 positive)
- Sunvozertinib (EGFR exon 20 insertion mutation)
- Zongertinib (HER2 activating mutation)

The disease described above: Non-small cell lung cancer
KEGG disease H00014
Category: Cancer

Lung cancer is a leading cause of cancer death among men and women in industrialized countries. Non-small-cell lung cancer (NSCLC) accounts for approximately 85% of lung cancer and represents a heterogeneous group of cancers, consisting mainly of squamous cell (SCC), adeno (AC) and large-cell carcinoma. Molecular mechanisms altered in NSCLC include activation of oncogenes, such as K-RAS, EGFR and EML4-ALK, and inactivation of tumorsuppressor genes, such as p53, p16INK4a, RAR-beta, and RASSF1. Point mutations within the K-RAS gene inactivate GTPase activity and the p21-RAS protein continuously transmits growth signals to the nucleus. Mutations or overexpression of EGFR leads to a proliferative advantage. EML4-ALK fusion leads to constitutive ALK activation, which causes cell proliferation, invasion, and inhibition of apoptosis. Inactivating mutation of p53 can lead to more rapid proliferation and reduced apoptosis. The protein encoded by the p16INK4a inhibits formation of CDK-cyclin-D complexes by competitive binding of CDK4 and CDK6. Loss of p16INK4a expression is a common feature of NSCLC. RAR-beta is a nuclear receptor that bears vitamin-A-dependent transcriptional activity. RASSF1A is able to form heterodimers with Nore-1, an RAS effector. Therefore loss of RASSF1A might shift the balance of RAS activity towards a growth-promoting effect.

[Disease pathway maps]
- Non-small cell lung cancer (hsa05223)

[Parent group]
- Solid tumor

[Classification]
- Human diseases in ICD-11 classification > 02 Neoplasms > Malignant neoplasms, except primary neoplasms of lymphoid, haematopoietic, central nervous system or related tissues > Malignant neoplasms, stated or presumed to be primary, of specified sites, except of lymphoid, haematopoietic, central nervous system or related tissues > Malignant neoplasms of middle ear, respiratory or intrathoracic organs > 2C25  Malignant neoplasms of bronchus or lung
- Pathway-based classification of diseases > Signal transduction > nt06526  MAPK signaling
- Pathway-based classification of diseases > Signal transduction > nt06528  Calcium signaling
- Pathway-based classification of diseases > Signal transduction > nt06543  NRG-ERBB signaling
- Pathway-based classification of diseases > Cellular process > nt06512  Chromosome cohesion and segregation
- Tumor markers [br08442.html]
- Cancer-associated carbohydrates [br08441.html]

[Cross-references]
- ICD-11: 2C25.0 2C25.2 2C25.3
- MeSH: D002289

[References]
- Yokota J et al. Genetic alterations responsible for metastatic phenotypes of lung cancer cells. Clin Exp Metastasis 20:189-93 (2003) doi:10.1023/a:1022978932215
- Sanchez-Cespedes M. Dissecting the genetic alterations involved in lung carcinogenesis. Lung Cancer 40:111-21 (2003) doi:10.1016/S0169-5002(03)00033-3
- Mitsuuchi Y and Testa JR. Cytogenetics and molecular genetics of lung cancer. Am J Med Genet 115:183-8 (2002) doi:10.1002/ajmg.10692
- Panani AD and Roussos C. Cytogenetic and molecular aspects of lung cancer. Cancer Lett 239:1-9 (2006) doi:10.1016/j.canlet.2005.06.030
- Meuwissen R and Berns A. Mouse models for human lung cancer. Genes Dev 19:643-64 (2005) doi:10.1101/gad.1284505
- Toyooka S et al. Molecular oncology of lung cancer. Gen Thorac Cardiovasc Surg 59:527-37 (2011) doi:10.1007/s11748-010-0743-3
- Koudelakova V et al. Non-small cell lung cancer--genetic predictors. Biomed Pap Med Fac Univ Palacky Olomouc Czech Repub 157:125-36 (2013) doi:10.5507/bp.2013.034
- Sundar R et al. Imprecision in the Era of Precision Medicine in Non-Small Cell Lung Cancer. Front Med (Lausanne) 4:39 (2017) doi:10.3389/fmed.2017.00039
- Soda M et al. Identification of the transforming EML4-ALK fusion gene in non-small-cell lung cancer. Nature 448:561-6 (2007) PMID:17625570 [EML4-ALK translocation]
- Brenner JC and Chinnaiyan AM. Translocations in epithelial cancers. Biochim Biophys Acta 1796:201-15 (2009) PMID:19406209 [CD74-ROS1,SLC34A2-ROS1  translocation]
- Takeuchi K et al. RET, ROS1 and ALK fusions in lung cancer. Nat Med 18:378-81 (2012) PMID:22327623 [KIF5B-RET  inversion]
- Feng Q et al. DNA methylation in tumor and matched normal tissues from non-small cell lung cancer patients. Cancer Epidemiol Biomarkers Prev 17:645-54 (2008) PMID:18349282 [RARB promoter hypermethylation]
- Burbee DG et al. Epigenetic inactivation of RASSF1A in lung and breast cancers and malignant phenotype suppression. J Natl Cancer Inst 93:691-9 (2001) PMID:11333291 [RASSF1 promoter hypermethylation]
- Trombetta D et al. NRG1 and NRG2 fusions in non-small cell lung cancer (NSCLC): seven years between lights and shadows. Expert Opin Ther Targets 25:865-875 (2021) PMID:34706602 [NRG1]
- Tam IY et al. Distinct epidermal growth factor receptor and KRAS mutation patterns in non-small cell lung cancer patients with different tobacco exposure and clinicopathologic features. Clin Cancer Res 12:1647-53 (2006) PMID:16533793 [KRAS]
- Lynch TJ et al. Activating mutations in the epidermal growth factor receptor underlying responsiveness of non-small-cell lung cancer to gefitinib. N Engl J Med 350:2129-39 (2004) PMID:15118073 [EGFR]
- Sozzi G et al. The FHIT gene 3p14.2 is abnormal in lung cancer. Cell 85:17-26 (1996) PMID:8620533 [FHIT]
- Hayashi N et al. Somatic mutations of the MTS (multiple tumor suppressor) 1/CDK4l (cyclin-dependent kinase-4 inhibitor) gene in human primary non-small cell lung carcinomas. Biochem Biophys Res Commun 202:1426-30 (1994) PMID:8060323 [CDKN2A]
- Takahashi T et al. p53: a frequent target for genetic abnormalities in lung cancer. Science 246:491-4 (1989) PMID:2554494 [TP53]
- Lee GD et al. MET Exon 14 Skipping Mutations in Lung Adenocarcinoma: Clinicopathologic Implications and Prognostic Values. J Thorac Oncol 12:1233-1246 (2017) PMID:28502721 [MET]
- Brose MS et al. BRAF and RAS mutations in human lung cancer and melanoma. Cancer Res 62:6997-7000 (2002) PMID:12460918 [BRAF]
- Lee JW et al. PIK3CA gene is frequently mutated in breast carcinomas and hepatocellular carcinomas. Oncogene 24:1477-80 (2005) PMID:15608678 [PIK3CA]
- Eason DD et al. Interferon regulatory factor 1 tryptophan 11 to arginine point mutation abolishes DNA binding. Biochim Biophys Acta 1446:140-4 (1999) PMID:10395927 [IRF1]
- Wang SS et al. Alterations of the PPP2R1B gene in human lung and colon cancer. Science 282:284-7 (1998) PMID:9765152 [PPP2R1B]
